2,3-Bis(p-hydroxyphenyl)acrylonitrile
KEGG compound C14903

Properties
* Formula: C15H11NO2
* Exact mass: 237.079
* Mol weight: 237.2533

Cross-references
* PubChem: 17395901
* ChEBI: 79429
* NIKKAJI: J2.790.418A
